Stepwise presentation of the NF-kB signaling pathway
A Comprehensive Review of the Role of Virulence Factors in Enteropathogenic Escherichia coli-Induced Intestinal Injury. Alexander Muacevic, et al. Cureus. 2025 May 4;17(5). PMC12133616, F5

Figure Credits: Seeme Rukh made this figure using Free Form Apple Macbook Application inspired by reference [35].This signaling pathway is activated during enteropathogenic Escherichia coli (EPEC) infections. Events include EPEC-mediated activation triggered by pathogen-associated molecular patterns (PAMPs) and interleukins. The process starts with the E3 ligand followed by the role of M1 and ubiquitin chains attached to K63 and then phosphorylation by IKK and TAK, breakdown of IκBα, and then NF-Κb, which is a transcription factor, followed by entry into the nucleus. Effector proteins in E. coli such as EspL, NleB, NleC, NleE, and NleH1/2 interfere with the steps shown in the figure [35]

Candidate Homo sapiens genes, from OCR of the figure and alias matching: TNF, TAB2, RPS3
